# Atm

Organism: Mus musculus
Source: iPTMnet
Note: the organism is that of the substrates

Substrates (phosphorylation sites) (4):
- Atm (ataxia telangiectasia mutated): S1899 (UniProt); S1987 (UniProt); S367 (UniProt); PMID 19047460
- E2f1 (E2F transcription factor 1): S29 (SIGNOR); PMID 11459832
- Brca1 (breast cancer 1, early onset): S1152 (RLIMS-P); PMID 19996295
- Mdm2 (MDM2 proto-oncogene): S394 (RLIMS-P); PMID 27568562
